MerR regulon
Idiomarina baltica OS145, RegPrecise 3

Biological process: Mercury resistance
Effector: Mercury ion, (Hg2+)
Regulator family: MerR
Regulator locus tag: OS145_03808
Regulog: MerR - Alteromonadales
Regulator type: Transcription factor
Regulation mode: activator
Size: 3 genes in 1 operons
Method: comparative genomics reconstruction; positions are relative to the first gene's start codon

Regulated operons:
- merT-merP-merA. Site: CTTCCGTAGTGAGGTACGGGTC at -66 (score 5.1). Genes: merT (OS145_03813): Mercury uptake inner membane protein; merP (OS145_03818): Periplasmic mercury(+2) binding protein; merA (OS145_03823): Mercuric ion reductase (EC 1.16.1.1).
